# Pimicotinib hydrochloride (USAN)
KEGG drug D12939
Also called: Pimicotinib hydrochloride hydrate

## Properties
- Formula: C22H24N6O3. HCl. H2O
- Exact mass: 474.1782
- Mol weight: 474.94

## Efficacy
- Anti-inflammatory, Antineoplastic, Macrophage colony-stimulating factor receptor antagonist

## Targets
- CSF1R (FMS, CD115)

## Pathways of the targets
- MAPK signaling pathway (hsa04010)
- Cytokine-cytokine receptor interaction (hsa04060)

## Classification
- Target-based classification of drugs > Cytokines and receptors > Cytokine receptors > CSF and other factor receptors > CSF1R (FMS, CD115)

## Comment
- Chemical structure group: DG03317

## Cross-references
- CAS: 2759304-23-7
- PubChem: 497621352
